Category: Intermediate filaments Type III
Organism: Homo sapiens
Source: HGNC, mainclass

Members (5):
- DES, GFAP, PRPH, SYNC, VIM